angiotensin-(1-9) + H2O = L-phenylalanyl-L-histidine + angiotensin-(1-7)
Rhea reaction RHEA:63548

Left side:
- angiotensin-(1-9) [angiotensin (1-9) dizwitterion]: CHEBI:147351; formula C56H78N16O13, charge 0; SMILES CC[C@H](C)[C@H](NC(=O)[C@H](Cc1ccc(O)cc1)NC(=O)[C@@H](NC(=O)[C@H](CCCNC(N)=[NH2+])NC(=O)[C@@H]([NH3+])CC(=O)[O-])C(C)C)C(=O)N[C@@H](Cc1cnc[nH]1)C(=O)N1CCC[C@H]1C(=O)N[C@@H](Cc1ccccc1)C(=O)N[C@@H](Cc1c[nH]cn1)C(=O)[O-]
- H2O [water]: CHEBI:15377; formula H2O, charge 0; SMILES O
Right side:
- L-phenylalanyl-L-histidine [Phe-His zwitterion]: CHEBI:147377; formula C15H18N4O3, charge 0; SMILES [NH3+][C@@H](Cc1ccccc1)C(=O)N[C@@H](Cc1cnc[nH]1)C(=O)[O-]
- angiotensin-(1-7) [Ile5-angiotensin II (1-7) dizwitterion]: CHEBI:58922; formula C41H62N12O11, charge 0; SMILES CC[C@H](C)[C@H](NC(=O)[C@H](Cc1ccc(O)cc1)NC(=O)[C@@H](NC(=O)[C@H](CCCNC(N)=[NH2+])NC(=O)[C@@H]([NH3+])CC(=O)[O-])C(C)C)C(=O)N[C@@H](Cc1cnc[nH]1)C(=O)N1CCC[C@H]1C(=O)[O-]
Reaction SMILES (left to right): CC[C@H](C)[C@H](NC(=O)[C@H](CC1=CC=C(O)C=C1)NC(=O)[C@@H](NC(=O)[C@H](CCCNC(N)=[NH2+])NC(=O)[C@@H]([NH3+])CC(=O)[O-])C(C)C)C(=O)N[C@@H](CC1=CN=CN1)C(=O)N1CCC[C@H]1C(=O)N[C@@H](CC1=CC=CC=C1)C(=O)N[C@@H](CC1=CNC=N1)C(=O)[O-].[H]O[H]>>[NH3+][C@@H](CC1=CC=CC=C1)C(=O)N[C@@H](CC1=CN=CN1)C(=O)[O-].CC[C@H](C)[C@H](NC(=O)[C@H](CC1=CC=C(O)C=C1)NC(=O)[C@@H](NC(=O)[C@H](CCCNC(N)=[NH2+])NC(=O)[C@@H]([NH3+])CC(=O)[O-])C(C)C)C(=O)N[C@@H](CC1=CN=CN1)C(=O)N1CCC[C@H]1C(=O)[O-]
Status: approved, chemically balanced.

Literature: PMID:10969042
